Mithramycin biosynthetic gene cluster (DoBISCUIT) (part 3 of 3)

Organism: Streptomyces argillaceus; strain ATCC 12956

- mtmGIV (Mith_00250, X89899 28338-29561, +): glycosyltransferase. trisaccharide 1st D-olivose trisaccharide 3rd D-mycarose; 2.3 modification addition of sugar moiety
  PMID 10660060: Characterization of two glycosyltransferases involved in early glycosylation steps during biosynthesis of the antitumor polyketide mithramycin by Streptomyces argillaceus. (Mol Gen Genet. , 2000) PMID 22997042: Cooperation of two bifunctional enzymes in the biosynthesis and attachment of deoxysugars of the antitumor antibiotic mithramycin. (Angew Chem Int Ed Engl. , 2012) Curator's comment: [PMID: 10660060](2000) mtmGII の上流約2kbにある2580bp領域のシークエンスからmtmGIV, mtmGIIIを同定。 これらの産物はglycosyltransferasesに似ていて、motif保存もある。 mtmGIII mutantは、糖を含まないpremithramycinoneと、C-12a-OにひとつだけD-olivoseの付着したpremithramycin A1を蓄積。 mtmGIV mutantは、premithramycinoneと4-demethyl-premithramycinoneを蓄積。 それぞれの遺伝子発現で相補されたが、交差相補はできなかった。 4つのglycosyltransferase genes(mtmGI-GIV)と2つのmethyltransferase genes(mtmMI and mtmMII)を欠いたmutantは4-demethyl-premithramycinoneを蓄積。このmutant株でのmtmGIV or mtmGIII どちらかのみの発現は、4-demethyl-premithramycinoneをglycosylationしなかった。 mtmMI and mtmMII と一緒にmtmGIII and mtmGIV が発現されたとき、糖鎖付加派生体 premithramycins A1, A2 and A3(それぞれtrisaccharideの糖を1つ、2つ、3つ含む)が産生された。 4-demethyl-premithramycinoneが糖鎖付加された化合物は生成されず、mtmMI がこの構築物からなくなるとglycosylationは起こらなかったので、4-demethyl-premithramycinoneのC-4 O-methylationは、trisaccharide鎖の1つめの糖の導入に必須であると示唆される。 これら実験結果とMtmGI, GII に関する過去の実験的証拠から、mithramycin生合成におけるglycosylation stepsの順序を提唱。MtmMI によって4-demethylpremithramycinoneがメチル化された後、MtmGIV がtrisaccharideの1つめのdeoxysugar (D-olivose)をaglyconeのC-12a-Oへ移す。 --- [PMID: 22997042](2012) MtmGIVがtrisaccharideの1st and 3rd sugarの移動を担う
- mtmGIII (Mith_00260, X89899 29634-30824, +): D-oliose glycosyltransferase. trisaccharide 2nd D-oliose; 2.3 modification addition of sugar moiety
  PMID 10660060: Characterization of two glycosyltransferases involved in early glycosylation steps during biosynthesis of the antitumor polyketide mithramycin by Streptomyces argillaceus. (Mol Gen Genet. , 2000) Curator's comment: mtmGII の上流約2kbにある2580bp領域のシークエンスからmtmGIV, mtmGIIIを同定。 これらの産物はglycosyltransferasesに似ていて、motif保存もある。 mtmGIII mutantは、糖を含まないpremithramycinoneと、C-12a-OにひとつだけD-olivoseの付着したpremithramycin A1を蓄積。 mtmGIV mutantは、premithramycinoneと4-demethyl-premithramycinoneを蓄積。 それぞれの遺伝子発現で相補されたが、交差相補はできなかった。 4つのglycosyltransferase genes(mtmGI-GIV)と2つのmethyltransferase genes(mtmMI and mtmMII)を欠いたmutantは4-demethyl-premithramycinoneを蓄積。このmutant株でのmtmGIV or mtmGIII どちらかのみの発現は、4-demethyl-premithramycinoneをglycosylationしなかった。 mtmMI and mtmMII と一緒にmtmGIII and mtmGIV が発現されたとき、糖鎖付加派生体 premithramycins A1, A2 and A3(それぞれtrisaccharideの糖を1つ、2つ、3つ含む)が産生された。 4-demethyl-premithramycinoneが糖鎖付加された化合物は生成されず、mtmMI がこの構築物からなくなるとglycosylationは起こらなかったので、4-demethyl-premithramycinoneのC-4 O-methylationは、trisaccharide鎖の1つめの糖の導入に必須であると示唆される。 これら実験結果とMtmGI, GII に関する過去の実験的証拠から、mithramycin生合成におけるglycosylation stepsの順序を提唱。MtmGIII はC-12a-Oでのtrisaccharide鎖2つめの糖(D-oliose)の付着に関与する。
- mtmMII (Mith_00270, X89899 30885-31865, +): C-methyltransferase. 3.2 modification methylation; EC 2.1.1.-
  PMID 10652287: Characterization of two polyketide methyltransferases involved in the biosynthesis of the antitumor drug mithramycin by Streptomyces argillaceus. (J Biol Chem. , 2000) PMID 14660589: MtmMII-mediated C-methylation during biosynthesis of the antitumor drug mithramycin is essential for biological activity and DNA-drug interaction. (J Biol Chem. , 2004) Curator's comment: [PMID:10652287](2000) 不活化mutant作成、異種性発現・精製・活性測定により、MtmMI は4-demethylpremithramycinoneの4-O-methylationを、MtmMII は9-demethylpremithramycin A3の9-C-methylationを担うことが実証されている。 -- [PMID:14660589](2004) MtmMII が担う芳香環methyl化と生物学的活性との関連を調査。
- mtmMI (Mith_00280, X89899 31928-32965, +): O-methyltransferase. 3.2 modification methylation; EC 2.1.1.-
  PMID 10652287: Characterization of two polyketide methyltransferases involved in the biosynthesis of the antitumor drug mithramycin by Streptomyces argillaceus. (J Biol Chem. , 2000) Curator's comment: 不活化mutant作成、異種性発現・精製・活性測定により、MtmMI は4-demethylpremithramycinoneの4-O-methylationを、MtmMII は9-demethylpremithramycin A3の9-C-methylationを担うことが実証されている。
- mtmGII (Mith_00290, X89899 34253-33114, -): D-olivose glycosyltransferase. disaccharide 2nd D-olivose; 2.3 modification addition of sugar moiety
  PMID 9733697: Identification of two genes from Streptomyces argillaceus encoding glycosyltransferases involved in transfer of a disaccharide during biosynthesis of the antitumor drug mithramycin. (J Bacteriol. , 1998) PMID 15712316: Elucidation of the glycosylation sequence of mithramycin biosynthesis: isolation of 3A-deolivosylpremithramycin B and its conversion to premithramycin B by glycosyltransferase MtmGII. (Chembiochem. , 2005) Curator's comment: [PMID: 9733697](1998) mithramycinに抵抗性を与えるcosmid clone (cosAR3)からmtmGI and mtmGII を同定。 両遺伝子の推定産物は、抗生物質生合成でのglycosyl transferに関与するglycosyltransferasesを含むglycosyltransferases and glucuronosyltransferasesと類似性を示した。 両遺伝子の不活化mutantsはmithramycin非産生で、disaccharide部分を持たない化合物を蓄積。 よって、mtmGI and mtmGII によってコードされるglycosyltransferasesはmithramycin生合成の際にdisaccharideを形成、移動することを担うと提唱される。 また、蓄積した新規代謝産物の構造から、aglyconeの最終成形(4環→3環)の前にtrisaccharide glycosyl transfer stepsが含まれると示唆された。 --- [PMID: 15712316](2005) abstract MtmGII により、3A-deolivosylpremithramycin B → premithramycin B へ変換する。
- mtmGI (Mith_00300, X89899 34474-35655, +): D-olivose glycosyltransferase. disaccharide 1st D-olivose; 2.3 modification addition of sugar moiety
  PMID 9733697: Identification of two genes from Streptomyces argillaceus encoding glycosyltransferases involved in transfer of a disaccharide during biosynthesis of the antitumor drug mithramycin. (J Bacteriol. , 1998) Curator's comment: mithramycinに抵抗性を与えるcosmid clone (cosAR3)からmtmGI and mtmGII を同定。 両遺伝子の推定産物は、抗生物質生合成でのglycosyl transferに関与するglycosyltransferasesを含むglycosyltransferases and glucuronosyltransferasesと類似性を示した。 両遺伝子の不活化mutantsはmithramycin非産生で、disaccharide部分を持たない化合物を蓄積。 よって、mtmGI and mtmGII によってコードされるglycosyltransferasesはmithramycin生合成の際にdisaccharideを形成、移動することを担うと提唱される。 また、蓄積した新規代謝産物の構造から、aglyconeの最終成形(4環→3環)の前にtrisaccharide glycosyl transfer stepsが含まれると示唆された。
- mtmOIV (Mith_00310, X89899 35655-37256, +): Baeyer-Villiger monooxygenase. ring opening; 3.3 modification reduction
  PMID 9889148: Oxidative cleavage of premithramycin B is one of the last steps in the biosynthesis of the antitumor drug mithramycin. (Chem Biol. , 1999) PMID 11853433: Ketopremithramycins and ketomithramycins, four new aureolic acid-type compounds obtained upon inactivation of two genes involved in the biosynthesis of the deoxysugar moieties of the antitumor drug mithramycin by Streptomyces argillaceus, reveal novel insights into post-PKS tailoring steps of the mithramycin biosynthetic pathway. (J Am Chem Soc. , 2002) PMID 12813091: Purification and characterization of a monooxygenase involved in the biosynthetic pathway of the antitumor drug mithramycin. (J Bacteriol. , 2003) PMID 16351075: Characterization of kinetics and products of the Baeyer-Villiger oxygenase MtmOIV, the key enzyme of the biosynthetic pathway toward the natural product anticancer drug mithramycin from Streptomyces argillaceus. (J Am Chem Soc. , 2005) PMID 16511225: Crystallization and X-ray diffraction properties of Baeyer-Villiger monooxygenase MtmOIV from the mithramycin biosynthetic pathway in Streptomyces argillaceus. (Acta Crystallogr Sect F Struct Biol Cryst Commun. , 2005) PMID 19364090: Crystal structure of Baeyer-Villiger monooxygenase MtmOIV, the key enzyme of the mithramycin biosynthetic pathway . (Biochemistry. , 2009) Curator's comment: [PMID:9889148](1999) mtmOIV不活化mutantではmithramycin非産生、premithramycin B蓄積。 in vitroでMtmOIVが4環中間体premithramycin B→3環化合物へ変換すると実証された。 -- [PMID:11853433](2002) 修飾
- mtrX (Mith_00320, X89899 37327-39813, +): UvrA-like protein. 4.4 resistance
  PMID 8757400: An ABC transporter is essential for resistance to the antitumor agent mithramycin in the producer Streptomyces argillaceus. (Mol Gen Genet. , 1996) PMID 10779713: Insertional inactivation of mtrX and mtrY genes from the mithramycin gene cluster affects production and growth of the producer organism Streptomyces argillaceus. (FEMS Microbiol Lett. , 2000) Curator's comment: [PMID:8757400](1996) S.albusに外因性mithramycinへの抵抗性を与えるS. argillaceusの最小DNA領域(3.9kb)がシークエンス、配列解析され、不完全なORF(mtrX)と完全ORFs 3つ(mtrY, A, B)が予測された。 mtrXの推定産物は、DNA修復を担うABC excision nuclease systemsの3つのsubunitsのひとつ(UvrA)に似ている。 mtrX と mtrYの各frameshift mutantは、外因性mithramycinに対する抵抗性に影響がない。しかし、内因性に合成されたmithramycinに対する防御と分泌に関与するかもしれないという可能性は残っている。 --- [PMID:10779713](2000) mtrXはmithramycin生合成に必須ではないが、不活化で成長率に影響あり。 mtrX異種性発現でmithramycin抵抗性をやや増加させる。 mtrA and mtrBによってコードされるABC transporterは高いmithramycin抵抗性を与えるので、MtrXはABC transporter排出を免れたmithramycinによるminor DNA damagesの修復をする二次的な自己抵抗性機構として働きうると提唱している。 Related Reference ACC Q70J73 NITE Chro_00250 PmId PMID 17768249: Involvement of a chromomycin ABC transporter system in secretion of a deacetylated precursor during chromomycin biosynthesis. (Microbiology. , 2007) Curator's comment: Blast 2nd, id53%, 0.0 Streptomyces griseus subsp. griseus_cmrX UV-repair protein cmrXを不活化するとchromomycinに感受性のある低産生株となる。 S. albusで異種性にcmrA and cmrB または cmrX を発現するとchromomycin抵抗性が低くなる。 したがって、高レベルの抵抗性を達成するには、cmrA, cmrB, cmrXを同時発現する必要がある。 CmrAB ABC transporterは4A,4E-O-dideacetyl-chromomycin A3へ
- mtrY (Mith_00330, X89899 39841-40500, +): putative PadR family transcriptional regulator. 4.1 transcriptional regulator
  PMID 8757400: An ABC transporter is essential for resistance to the antitumor agent mithramycin in the producer Streptomyces argillaceus. (Mol Gen Genet. , 1996) PMID 10779713: Insertional inactivation of mtrX and mtrY genes from the mithramycin gene cluster affects production and growth of the producer organism Streptomyces argillaceus. (FEMS Microbiol Lett. , 2000) Curator's comment: [PMID:8757400](1996) S.albusに外因性mithramycinへの抵抗性を与えるS. argillaceusの最小DNA領域(3.9kb)がシークエンス、配列解析され、不完全なORF(mtrX)と完全ORFs 3つ(mtrY, A, B)が予測された。 mtrYの推定産物は、DBに明らかな類似性を示すものなし。 mtrX と mtrYの各frameshift mutantは、外因性mithramycinに対する抵抗性に影響がない。しかし、内因性に合成されたmithramycinに対する防御と分泌に関与するかもしれないという可能性は残っている。 --- [PMID:10779713](2000) mtrYの遺伝子置換による不活化でmithramycin生合成は50%減。 mtrYを過剰発現するとmithramycin生合成は約47%増。 よって、mtrYはたぶんpositive regulatory elementをコードし、その発現は普通レベルのmithramycin産生に重要であると強く示唆される。 N末近くにはputative helix-turn-helix motif (HTH)あり。 Family/Domain FD IPR005149 Curator's comment: [IPR005149] Transcription regulator PadR N-terminal (Domain)
- mtrA (Mith_00340, X89899 40562-41524, +): mithramycin resistance ABC transporter ATP-binding protein. 4.3 transport
  note: ATP-binding protein involved in mithramycin resistance
  PMID 8757400: An ABC transporter is essential for resistance to the antitumor agent mithramycin in the producer Streptomyces argillaceus. (Mol Gen Genet. , 1996) Curator's comment: mithramycin産生株S.argillaceusはvivoでmithramycinに高い抵抗性を示すが、関連薬剤chromomycin and olivomycinには感受性である。 S.albusに外因性mithramycinへの抵抗性を与えるS. argillaceusの最小DNA領域(3.9kb)がシークエンス、配列解析され、不完全なORF(mtrX)と完全ORFs 3つ(mtrY, A, B)が予測された。 MtrAは抗生物質産生株で自己抵抗性に関連したABC transportersと類似性を示す。 mtrBは6つのputative transmembrane helicesを持つ膜内在性タンパク質をコードする。 mithramycin非産生mutantでmtrAを遺伝子置換により不活化すると、外因性mithramycinに対して感受性になった。また、mithramycin産生株でのmtrA不活化mutantは得られなかったので、mithramycin産生株でのmtrA不活化は致命的であると示唆される。 よってmtrABによってコードされるputative ABC transporterは、mithramycin産生株S.argillaceusにおけるmithramycin抵抗性に必須である。 Related Reference ACC Q70J75 NITE Chro_00230 PmId PMID 17768249: Involvement of a chromomycin ABC transporter system in secretion of a deacetylated precursor during chromomycin biosynthesis. (Microbiology. , 2007) Curator's comment: Blast 2nd, id55%, 2e-86 Streptomyces griseus subsp. griseus_cmrA ATP-binding protein cmrXを不活化するとchromomycinに感受性のある低産生株となる。 S. albusで異種性にcmrA and cmrB または cmrX を発現するとchromomycin抵抗性が低くなる。 したがって、高レベルの抵抗性を達成するには、cmrA, cmrB, cmrXを同時発現する必要がある。 CmrAB ABC transporterは4A,4E-O-dideacetyl-chromomycin A3への高レベル抵抗性を与える。 これらの結果から提唱されているモデルは、生物活性の低い中間体dideacetyl-chromomycin A3をABC transporter CmrABによって認識し、それから膜結合CmmAによってacetyl化して、できあがった完全活性型chromomycin A3は細胞外に分泌される、というもの。
- mtrB (Mith_00350, X89899 41587-42288, +): mithramycin resistance ABC transporter permease protein. 4.3 transport

PKS Type: TypeII
Starter Unit: acetyl-CoA
Chain Length: 10
Sugar Unit: D-olivose, D-mycarose, D-oliose
Classification: Aureolic acid
Activity: Antibacterial, Antitumor
Composition: C52H76O24, Mithramycin

References
Characterization of Streptomyces argillaceus genes encoding a polyketide synthase involved in the biosynthesis of the antitumor mithramycin. Lombo F, Blanco G, Fernandez E, Mendez C, Salas JA. Gene. 172 (1996) 87-91, PMID 8654997
An ABC transporter is essential for resistance to the antitumor agent mithramycin in the producer Streptomyces argillaceus. Fernandez E, Lombo F, Mendez C, Salas JA. Mol Gen Genet. 251 (1996) 692-8, PMID 8757400
Cloning and insertional inactivation of Streptomyces argillaceus genes involved in the earliest steps of biosynthesis of the sugar moieties of the antitumor polyketide mithramycin. Lombo F, Siems K, Brana AF, Mendez C, Bindseil K, Salas JA. J Bacteriol. 179 (1997) 3354-7, PMID 9150235
Identification of two genes from Streptomyces argillaceus encoding glycosyltransferases involved in transfer of a disaccharide during biosynthesis of the antitumor drug mithramycin. Fernandez E, Weissbach U, Sanchez Reillo C, Brana AF, Mendez C, Rohr J, Salas JA. J Bacteriol. 180 (1998) 4929-37, PMID 9733697
The mithramycin gene cluster of Streptomyces argillaceus contains a positive regulatory gene and two repeated DNA sequences that are located at both ends of the cluster. Lombo F, Brana AF, Mendez C, Salas JA. J Bacteriol. 181 (1999) 642-7, PMID 9882681
Oxidative cleavage of premithramycin B is one of the last steps in the biosynthesis of the antitumor drug mithramycin. Prado L, Fernandez E, Weissbach U, Blanco G, Quiros LM, Brana AF, Mendez C, Rohr J, Salas JA. Chem Biol. 6 (1999) 19-30, PMID 9889148
Analysis of two chromosomal regions adjacent to genes for a type II polyketide synthase involved in the biosynthesis of the antitumor polyketide mithramycin in Streptomyces argillaceus. Prado L, Lombo F, Brana AF, Mendez C, Rohr J, Salas JA. Mol Gen Genet. 261 (1999) 216-25, PMID 10102355
Characterization of two polyketide methyltransferases involved in the biosynthesis of the antitumor drug mithramycin by Streptomyces argillaceus. Lozano MJ, Remsing LL, Quiros LM, Brana AF, Fernandez E, Sanchez C, Mendez C, Rohr J, Salas JA. J Biol Chem. 275 (2000) 3065-74, PMID 10652287
Characterization of two glycosyltransferases involved in early glycosylation steps during biosynthesis of the antitumor polyketide mithramycin by Streptomyces argillaceus. Blanco G, Fernandez E, Fernandez MJ, Brana AF, Weissbach U, Kunzel E, Rohr J, Mendez C, Salas JA. Mol Gen Genet. 262 (2000) 991-1000, PMID 10660060
Insertional inactivation of mtrX and mtrY genes from the mithramycin gene cluster affects production and growth of the producer organism Streptomyces argillaceus. Garcia-Bernardo J, Brana AF, Mendez C, Salas JA. FEMS Microbiol Lett. 186 (2000) 61-5, PMID 10779713
The mtmVUC genes of the mithramycin gene cluster in Streptomyces argillaceus are involved in the biosynthesis of the sugar moieties. Gonzalez A, Remsing LL, Lombo F, Fernandez MJ, Prado L, Brana AF, Kunzel E, Rohr J, Mendez C, Salas JA. Mol Gen Genet. 264 (2001) 827-35, PMID 11254130
Ketopremithramycins and ketomithramycins, four new aureolic acid-type compounds obtained upon inactivation of two genes involved in the biosynthesis of the deoxysugar moieties of the antitumor drug mithramycin by Streptomyces argillaceus, reveal novel insights into post-PKS tailoring steps of the mithramycin biosynthetic pathway. Remsing LL, Garcia-Bernardo J, Gonzalez A, Kunzel E, Rix U, Brana AF, Bearden DW, Mendez C, Salas JA, Rohr J. J Am Chem Soc. 124 (2002) 1606-14, PMID 11853433
Mithramycin SK, a novel antitumor drug with improved therapeutic index, mithramycin SA, and demycarosyl-mithramycin SK: three new products generated in the mithramycin producer Streptomyces argillaceus through combinatorial biosynthesis. Remsing LL, Gonzalez AM, Nur-e-Alam M, Fernandez-Lozano MJ, Brana AF, Rix U, Oliveira MA, Mendez C, Salas JA, Rohr J. J Am Chem Soc. 125 (2003) 5745-53, PMID 12733914
Purification and characterization of a monooxygenase involved in the biosynthetic pathway of the antitumor drug mithramycin. Rodriguez D, Quiros LM, Brana AF, Salas JA. J Bacteriol. 185 (2003) 3962-5, PMID 12813091
MtmMII-mediated C-methylation during biosynthesis of the antitumor drug mithramycin is essential for biological activity and DNA-drug interaction. Rodriguez D, Quiros LM, Salas JA. J Biol Chem. 279 (2004) 8149-58, PMID 14660589
Elucidation of the glycosylation sequence of mithramycin biosynthesis: isolation of 3A-deolivosylpremithramycin B and its conversion to premithramycin B by glycosyltransferase MtmGII. Nur-e-Alam M, Mendez C, Salas JA, Rohr J. Chembiochem. 6 (2005) 632-6, PMID 15712316
Characterization of kinetics and products of the Baeyer-Villiger oxygenase MtmOIV, the key enzyme of the biosynthetic pathway toward the natural product anticancer drug mithramycin from Streptomyces argillaceus. Gibson M, Nur-e-alam M, Lipata F, Oliveira MA, Rohr J. J Am Chem Soc. 127 (2005) 17594-5, PMID 16351075
Crystallization and X-ray diffraction properties of Baeyer-Villiger monooxygenase MtmOIV from the mithramycin biosynthetic pathway in Streptomyces argillaceus. Wang C, Gibson M, Rohr J, Oliveira MA. Acta Crystallogr Sect F Struct Biol Cryst Commun. 61 (2005) 1023-6, PMID 16511225
Novel GC-rich DNA-binding compound produced by a genetically engineered mutant of the mithramycin producer Streptomyces argillaceus exhibits improved transcriptional repressor activity: implications for cancer therapy. Albertini V, Jain A, Vignati S, Napoli S, Rinaldi A, Kwee I, Nur-e-Alam M, Bergant J, Bertoni F, Carbone GM, Rohr J, Catapano CV. Nucleic Acids Res. 34 (2006) 1721-34, PMID 16571899
Premithramycinone G, an early shunt product of the mithramycin biosynthetic pathway accumulated upon inactivation of oxygenase MtmOII. Abdelfattah MS, Rohr J. Angew Chem Int Ed Engl. 45 (2006) 5685-9, PMID 16856198
Crystal structure of Baeyer-Villiger monooxygenase MtmOIV, the key enzyme of the mithramycin biosynthetic pathway . Beam MP, Bosserman MA, Noinaj N, Wehenkel M, Rohr J. Biochemistry. 48 (